A biochemical reaction

## Equation
S-Adenosyl-L-methionine + Catechol <=> S-Adenosyl-L-homocysteine + Guaiacol

## Compounds
* S-Adenosyl-L-methionine (C00019, C15H22N6O5S)
* S-Adenosyl-L-homocysteine (C00021, C14H20N6O5S)
* Catechol (C15571, C6H6O2)
* Guaiacol (C15572, C7H8O2)

## Substrate-product pairs
* S-Adenosyl-L-methionine / S-Adenosyl-L-homocysteine (RC00003)
* Catechol / Guaiacol (RC00392)

Name of this reaction: S-adenosyl-L-methionine:catechol O-methyltransferase
KEGG reaction R07330

## Enzymes
* catechol O-methyltransferase (EC 2.1.1.6)

## Cross-references
* RHEA: 17880 72246
